# tRNA(His)
Type: small molecule
Organism: Homo sapiens
Identifier: CHEBI:29178

Targets:
1. tRNA(His) (small molecule) up-regulates the quantity of His-tRNA(His) (small molecule) as its precursor. PMID 10430027